Pathway figure: Summary of radiation-induced oral mucositis pathogenesis
Paper: Status of Treatment and Prophylaxis for Radiation-Induced Oral Mucositis in Patients With Head and Neck Cancer. Shiyu Liu, et al. Front Oncol. 2021;11:642575. PMC8013721, F1
Text mining of the figure suggests these Homo sapiens genes: MMP1, IL1B, MMP3

Caption: The summary of radiation-induced oral mucositis pathogenesis. Radiotherapy results in direct and lethal DNA damage and releases reactive oxygen species (ROS) from epithelial and tissue macrophages in initiation phase. In primary damage phase, the DNA damage and ROS lead to three major steps: (1) fibronectin breakdown (2) P53 activation (3) nuclear factor-κB (NF-κB) activation that stimulates to release pro-inflammatory cytokines, such as: TNF-α, interleukin (IL)-1β, and IL-6. In the signal amplification phase, NF-κB stimulates the transcription of MAPK, COX-2, etc. The pathway of MAPK actives caspase3, and the other cytokines transmit signals that activate MMP1 and MMP3. Then the pseudomembrane or ulceration appear after around two weeks undergoing with symptomatic treatment of RIOM, and secondary infection adds more pro-inflammatory reactions. ROS, Reactive Oxygen Species; NF-κB, Nuclear factor kappa-B; IL-6, Interleukin-6; TNFα, Tumor Necrosis Factor alpha; IL-1β, Interleukin-1β; MMP 1, Matrix metalloproteinases 1; MMP 3, Matrix metalloproteinases 3; COX-2, Cyclooxegenase-2.
